Type: protein
Organism: Homo sapiens

Curated causal relations that act on it:
1. PRKCD (Protein kinase C delta type) up-regulates [this protein] by phosphorylation at Ser504 (ENLKEKEsCASRLCA).
  Evidence (PMID 22659163; Homo sapiens): Tnox is phosphorylated by protein kinase c_ (pkc_) both in vitro and in vivo. Replacement of serine-504 with alanine significantly reduces phosphorylation by pkc_. C. overexpression of the s504a tnox mutant leads to diminished cell proliferation and migration, reflecting reduced stability of the unphosphorylatable tnox mutant protein.

Regulated entity: ENOX2
Identifier: Q16206
Protein name: Ecto-NOX disulfide-thiol exchanger 2